Pathway: phospholipid metabolism
Organism: Bradyrhizobium sp. (strain ORS 278)

Class: Lipid metabolism

Member: Phosphate acyltransferase, gene plsX (BRADO4418), UniProt A4YW85, EC 2.3.1.274
  a fatty acyl-[ACP] + phosphate = an acyl phosphate + holo-[ACP] [RHEA:42292]
  Location: Cytoplasm
  Evidence for the pathway: by sequence model
Member: Glycerol-3-phosphate acyltransferase, gene plsY (BRADO4504), UniProt A4YWG6, EC 2.3.1.275
  an acyl phosphate + sn-glycerol 3-phosphate = a 1-acyl-sn-glycero-3-phosphate + phosphate [RHEA:34075]
  Location: Cell inner membrane; Multi-pass membrane protein
  Function: Catalyzes the transfer of an acyl group from acyl-phosphate (acyl-PO(4)) to glycerol-3-phosphate (G3P) to form lysophosphatidic acid (LPA). This enzyme utilizes acyl-phosphate as fatty acyl donor, but not acyl-CoA or acyl-ACP.
  Evidence for the pathway: by sequence model
